EC 1.4.1.2: glutamate dehydrogenase (BRENDA) (part 11 of 13)

pI:
- 5.3 (isoelectic focusing); Benjaminiella poitrasii [Joshi 2013]

pH stability:
- 4 (15 min, 30°C, inactivation); Mytilus edulis [Ruano 1985]
- 4-10.5 (Pcal_1031 retains more than 80% of its activity after incubation for 30 min at pH 4.0-10.5 at 50°C); Pyrobaculum calidifontis [Wakamatsu 2013a]
- 6.5-7.2 (15 min, 30°C, stable); Mytilus edulis [Ruano 1985]
- 7 (the wild type enzyme shows pH-dependent inactivation and conformational change and loses 91% of its activity over a few min on transfer from pH 7.0 to pH 8.8); [Clostridium] symbiosum [Hamza 2007]
- 8 (15 min, 30°C, inactivation); Mytilus edulis [Ruano 1985]

Thermal stability:
- the enzyme shows extremely high temperature stability, molecular mechanism and comparison to other hyperthermophilic enzymes from Pyrococcus furiosus and Thermococcus litoralis, overview; Pyrobaculum islandicum [Ohshima 2012]
- 100 °C (no loss of activity after 2 h); Pyrobaculum islandicum [Kujo 1998]
- 100 °C (pH 7.2, 120 min, stable); Pyrobaculum islandicum [Ohshima 2012]
- 105 °C (Pcal_1031retains full activity after incubation for 10 min at temperatures up to 105°C); Pyrobaculum calidifontis [Wakamatsu 2013a]
- 20-25 °C (no activity in cell extracts prepared at 0 to 4°C, high activities between 20°C and 25°C, 70% activity is retained after 2 h at 0°C in the presence of 20% glycerol); Bacillus cereus [Jahns 1993]
- 30 °C (about 45% loss of activity after 15 min, about 60% loss of activity after 30 min); Psychrobacter sp. [Camardella 2002b]
- 4 °C (complete inactivation); Sporosarcina ureae [Jahns 1994]
- 40 °C (about 60% loss of activity after 5 min, about 80% loss of activity after 15 min); Psychrobacter sp. [Camardella 2002b]
- 40-50 °C (the enzyme is stable for 10 min at temperatures up to 40°C but is completely inactivated by incubation for 10 min at 50°C); Janthinobacterium lividum [Kawakami 2007]
- 40-70 °C (recombinant purified enzyme, fully stable at 40°C); Halobacterium salinarum [Munawar 2012]
- 41 °C (50% of its activity remains after incubation of the wild-type enzyme for 20 min); Bacillus subtilis [Khan 2005b]
- 50 °C (6 min, complete loss of activity); Neurospora crassa [Veronese 1974]
- 50 °C (the wild-type GDH retains only approximately 48% of starting activity after incubation at 50°C for 30 min in potassium phosphate (pH 7.0), mutant enzymes W243F and W449F show slightly enhanced stability, retaining approximately 5% more activity over the 30 min period, mutants W310F and W393F show greater stabilization retaining 78% and 82% of their activities, respectively, W64F retains only 37% activity after 30 min); [Clostridium] symbiosum [Hamza 2007]
- 52 °C (23 min, 56% loss of activity. alignment of the sequences for the thermophilic glutamate dehydrogenases from Thermococcus litoralis and Pyrococcus furiosus against the sequence and the molecular structure of the glutamate dehydrogenase from the mesophile Clostridium symbiosum provides insights into the molecular basis of their thermostability. A relatively small number of amino acid substitutions is observed between the two thermophilic glutamate dehydrogenase sequences. The most frequent amino acid exchanges involves substitutions which increase the hydrophobicity and sidechain branching in the more thermostable enzyme. Particularly common is the substitution of valine to isoleucine. Examination of the sequence differences suggests that enhanced packing within the buried core of the protein plays an important role in maintaining stability at extreme temperatures. One hot spot for the accumulation of exchanges lies close to a region of the molecule involved in its conformational flexibility and these changes may modulate the dynamics of this enzyme and thereby contribute to increased stability); [Clostridium] symbiosum [Britton 1995]
- 55 °C (half-life: 60 min); Symbiodinium microadriaticum [Dudler 1988]
- 65 °C (20 min, 50% loss of activity); Synechocystis sp. [Chavez 1991]
- 70 °C (10 min, 40% loss of activity); Clostridium botulinum [Hammer 1988]
- 70 °C (24 h, stable); Peptoniphilus asaccharolyticus [Carrigan 2005]
- 72 °C (half-life: 410 min); Peptoniphilus asaccharolyticus [Carrigan 2005]
- 75 °C (15 min, complete inactivation); Sporosarcina ureae [Jahns 1994]
- 78 °C (half-life: 50 min); Peptoniphilus asaccharolyticus [Carrigan 2005]
- 80 °C (10 min, complete inactivation); Peptoniphilus asaccharolyticus [Johnson 1972]
- 80 °C (recombinant purified enzyme, 30 min, 88% remaining); Halobacterium salinarum [Munawar 2012]
- 82 °C (half-life: 30 min); Peptoniphilus asaccharolyticus [Carrigan 2005]
- 85 °C (120 min, 50% activity loss); Amphibacillus xylanus [Jahns 1996]
- 90 °C (recombinant purified enzyme, 30 min, 56% remaining); Halobacterium salinarum [Munawar 2012]

Stability:
- 2-oxoglutarate stabilizes; Mytilus edulis [Ruano 1985]
- ADP stabilizes; Mytilus edulis [Ruano 1985]
- ammonium sulfate improves stability; Laccaria bicolor [Garnier 1997]
- DTT stabilizes; Neurospora crassa [Veronese 1974]
- extremely unstable at 0°C to 4°C due to the dissociation of the holoenzyme into catalytically inactive subunits; Bacillus cereus [Jahns 1993]
- guanidine hydrochloride, 1.0 M, complete denaturation; Aspergillus nidulans [Stevens 1989]
- high salt tolerance; Halobacterium salinarum [Britton 1998]
- isophthalate stabilizes; Neurospora crassa [Veronese 1974]
- NaCl, 0.1 M, stabilizes; Neurospora crassa [Strickland 1991]
- NADH stabilizes; Mytilus edulis [Ruano 1985]
- potassium phosphate buffer, high concentration, stabilizes; Neurospora crassa [Grover 1973]
- presence of sulfhydryl groups in the environment stabilizes; Neurospora crassa [Grover 1973]
- repeated freezing and thawing: loss of activity; Vigna unguiculata [Fawole 1977]
- strong dependence on high salt concentrations for stability; Salinibacter ruber [Bonete 2003]
- the enzyme resists proteolysis by trypsin, chymotrypsin or endoproteinase Glu-C at 25°C. Above 30°C the enzyme became cleavable by chymotrypsin, at a single site. Proteolysis is accompanied by the loss of enzyme activity. Proteolysis is prevented by either of the substrates 2-oxoglutarate or L-glutamate but not by the coenzymes NAD+ or NADH; [Clostridium] symbiosum [Aghajanian 2003]
- the enzyme resists proteolysis by trypsin, chymotrypsin or endoproteinase Glu-C at 25°C. Above 30°C the enzyme becomes cleavable by chymotrypsin, at a single site. Proteolysis is accompanied by the loss of enzyme activity. Proteolysis is prevented by either of the substrates 2-oxoglutarate or L-glutamate but not by the coenzymes NAD+ or NADH; [Clostridium] symbiosum [Aghajanian 2003]

Storage:
- -15°C, 50 mM Tris-HCl, pH 7.5, 0.1 M KCl, stable for several months; Clostridioides difficile [Anderson 1993]
- -20°C; [Clostridium] symbiosum [Paradisi 2005a]
- -20°C, gradual loss of activity; Neurospora crassa [Veronese 1974]
- -20°C, loss of activity overnight; Clostridium botulinum [Hammer 1988]
- -20°C, several months; Vigna unguiculata [Fawole 1977]
- -20°C, up to 1 year, stable; Lupinus luteus [Stone 1979]
- -5°C, 20% loss of activity after 3 months; Vigna unguiculata [Fawole 1977]
- 4-5°C, 0.066 M phosphate buffer, pH 7.4 or 0.01 M arginine buffer, pH 9.5, 20 days, stable; Bacillus cereus [Verma 1976]
- 4°C, 3 days, stable; Clostridium botulinum [Hammer 1988]
- 4°C, more than 90% of original activity retained after 20 days; Symbiodinium microadriaticum [Dudler 1988]
- 4°C, suspension of 50% saturated ammonium sulfate, 0.1 mM DTT, 25 mM glutamate, stable for months; Neurospora crassa [Veronese 1974]

Organic solvents:
- 2-propanol (GDHX retains 33% activity in 10% after 72 h, pH 8.5, room temperature. GDHX loses 94% of activity within 3 days in 10% solution); Halobacterium salinarum [Munawar 2012]
- Acetone (GDHX retains 38% activity in 10% after 72 h, pH 8.5, room temperature); Halobacterium salinarum [Munawar 2012]
- acetonitrile (GDHX retains 30% activity in 10% after 72 h, pH 8.5, room temperature); Halobacterium salinarum [Munawar 2012]
- dimethylformamide (51% activity remaining after 72 h, pH 8.5, room temperature); Halobacterium salinarum [Munawar 2012]
- dimethylformamide (GDHX retains 73% activity in 10% DMF after 30 min at pH 8.5, 40°C, and 51% after 72 h, pH 8.5, room temperature); Halobacterium salinarum [Munawar 2012]
- DMSO (GDHX retains 100% activity in the aqueous DMSO mixtures, high concentrations of salt may be substituted with 30% DMSO or betaine with good stability and activity); Halobacterium salinarum [Munawar 2012]
- Ethanol (GDHX retains 34% activity in 10% after 72 h, pH 8.5, room temperature); Halobacterium salinarum [Munawar 2012]
- Glycerol (GDHX retains 73% activity in 10% glycerol after 72 h, pH 8.5, room temperature); Halobacterium salinarum [Munawar 2012]
- Methanol (GDHX retains more than 73% activity in 10% after 72 h, pH 8.5, room temperature); Halobacterium salinarum [Munawar 2012]

Crystal structure:
- 3D structure determined by X-ray diffraction method, refined at a resolution of 2.9 A with a crystallographic R-factor of 19.9%. Crystals belonging to the space group P2(1)2(1)2(1) are grown in hanging drops in which 0.005 ml NAD+ is equilibrated against a reservoir containing 24% v/v polyethylene glycol monomethylether 550, 100 mM NaCl and 100 mM Tris-HCl; Pyrobaculum islandicum [Bhuiya 2005]
- chimaeric protein consisting of domain I from NAD+-dependent GDH of Clostridium symbiosum, residues 1-200, domain II from NADP+-dependent GDH of Escherichia coli, residues 201-404 and the C-terminal helix again from Clostridium symbiosum, residues 405-448 which re-enters domain I. Domain II maintains its structural and functional integrity independently of the hinge and domain I. The enzyme is fully functional and retains the preference for NADP+ cofactor from the parent E. coli domain II; [Clostridium] symbiosum [Oliveira 2016]
- co-crystallization of GDH with hexachlorophene and 3-(3,5-dibromo)-4-hydroxybenzylidine-5-iodo-1,3-dihydro-indol-2-one is performed using the hanging drop, vapor-diffusion method at room temperature. In both cases, the drops are formed using a 1:1 mix of protein and reservoir solutions; Bos taurus [Li 2009]
- crystal structure determination and analysis; [Clostridium] symbiosum [Engel 2011]
- crystallized in the apo- and holoenzyme forms. Crystals are obtained using 2-propanol and polyethylene glycol MME 550 as precipitants for the apoenzyme and holoenzyme, respectively. The apoenzyme crystals belong to the trigonal space group P3(1)21 or its enantiomorph P3(2)21. The holoenzyme crystals belong to the orthorhombic space group P2(1)2(1)2(1); Pyrobaculum islandicum [Bhuiya 2004]
- native apo-enzyme, poor quality of native crystals is resolved by derivatization with selenomethionine, X-ray diffraction structure determination and analysis at 2.94 A resolution, single-wavelength anomalous diffraction methods; Peptoniphilus asaccharolyticus [Oliveira 2012]
- purified recombinant AtGDH1 in the apo-form and in complex with NAD+, X-ray diffraction structure determination and analysis at 2.59 and 2.03 A resolution, respectively. Most of the subunits in the crystal structures, including those in NAD+ complex, are in open conformation, with domain II forming a large (albeit variable) angle with domain I. One of the subunits of the AtGDH1-NAD+ hexamer contains a serendipitous 2-oxoglutarate molecule in the active site, causing a dramatic closure of the domains; Arabidopsis thaliana [Grzechowiak 2020]
- purified recombinant wild-type and SeMet-labeled GDHs, hanging drop vapour diffusion method, at 20°C, protein in 10 mM Tris-HCl, pH 7.0, mixing of 0.002 ml of protein solution with 0.001 ml of reservoir solution containing 2.0 M ammonium sulfate, 0.1 M sodium cacodylate, pH 6.5, 200 mM NaCl, and equilibration with 0.5 ml reservoir solution, X-ray diffraction structure determination and analysis at 3.5 A resolution; Peptoniphilus asaccharolyticus [Oliveira 2010]
- structure of recombinant GDH1 in the apo-form and in complex with NAD+ at 2.59 and 2.03 A resolution, respectively. Both in the apo form and in 1:1 complex with NAD+, it forms D3-symmetric homohexamers. A subunit of GDH1 consists of domain I, which is involved in hexamer formation and substrate binding, and of domain II which binds coenzyme; Arabidopsis thaliana [Grzechowiak 2020]

Cloning:
- expressed in Escherichia coli; [Clostridium] symbiosum, Pyrobaculum islandicum [Hamza 2007, Hamza 2008, Sharkey 2009, Kujo 1999]
- expressed in Escherichia coli (DE3)-codon plus-RIL cells; Pyrobaculum islandicum [Goda 2005]
- expressed in Escherichia coli BL21; Pyrobaculum islandicum [Sakamoto 2017]
- expressed in Escherichia coli BL21(DE3)/pLysS cells; Bacillus subtilis [Commichau 2007]
- expressed in Escherichia coli strain TG1; Peptoniphilus asaccharolyticus [Carrigan 2007]
- expressed in Escherichia coli Top10 cells; Janthinobacterium lividum [Kawakami 2007]
- expressed in Escherichia coli XLOLR; Entodinium caudatum [Newbold 2005]
- expressed in Solanum lycopersicum line S77-H; Solanum lycopersicum [Purnell 2007b]
- expression in Escherichia coli; Halobacterium salinarum, Bacillus subtilis [Hayden 2002, Khan 2005a]
- expression in Escherichia coli BL21 cells; Oryza sativa [Abiko 2005]
- expression in Escherichia coli MV1184; Bacillus subtilis [Khan 2005b]
- expression in Escherichia coli TG1; [Clostridium] symbiosum [Paradisi 2005b]
- expression in Escherichia coli TG1 cells; [Clostridium] symbiosum [Paradisi 2005a]
- expression in Gdh-null Saccharomyces cerevisiae; Yarrowia lipolytica [Trotter 2020]
- expression of inactive enzyme in Escherichia coli; Pyrobaculum islandicum [Ohshima 2012]
- expression of isoenzymes in Escherichia coli as soluble proteins; Homo sapiens [Lee 2005]
- expression of wild-type GDH in Escherichia coli strain BL21(DE3), and of the SeMet-labeled enzyme in Escherichia coli strain B834 (DE3); Peptoniphilus asaccharolyticus [Oliveira 2010]
- gene gdh2, GDH2 is encoded on chromosome IV; Saccharomyces cerevisiae [Mara 2018]
- gene gdh2, single copy gene, DNA and amino acid sequence determination and analysis, phylogenetic analysis, quantitative RT-PCR enzyme expression analysis, recombinant expression in the monomorphic mutant Y-5 of Benjaminiella poitrasii and in human-pathogenic, non-dimorphic Candida glabrata; Benjaminiella poitrasii [Pathan 2019]
- gene msmeg_4699, semi-quantitative real-time PCR expression analysis; Mycolicibacterium smegmatis [Harper 2010]
- gene pcal_1031, DNA and amino acid sequence determination and analysis, phylogenetic analysis, expression of N-terminally Met-Ala-Ser-tagged and C-terminally His6-tagged enzyme in Eschericia coli strain Rosetta(DE3); Pyrobaculum calidifontis [Wakamatsu 2013a]
- gene YALI0E09603g, cloned from strain INAG34815, sequence comparisons, recombinant expression in gdh-null Saccharomyces cerevisiae, recombinant overexpression in Yarrowia lipolytica strain under control of the constitutive TEF promoter using the JMP62 expression vectors. GDH activities in Yarrowia lipolytica are differentially expressed, overview; Yarrowia lipolytica [Trotter 2020]
- genes gdh1, gdh2 and gdh3, GDH1 gene encodes a polypeptide subunit termed beta and GDH2 gene encodes alpha and the polypeptides can be assembled as homo- or heterohexamers composed of different ratios of alpha and beta, leading to the formation of seven active isoenzymes; Arabidopsis thaliana [Fontaine 2013]
- ligated to NdeI/BamHI digested pET3a, expression in Escherichia coli BL21 (DE3); Haloferax mediterranei [Diaz 2006]
- ligated to plasmid pT7Blue vector and cloned into Escherichia coli DH5a; Brassica oleracea [Baclayon 2006]
- overexpressed in Escherichia coli; Thermus thermophilus [Bolivar 2009]
- overexpression in Escherichia coli; Peptoniphilus asaccharolyticus [Carrigan 2005]
- overexpression in halophilic host Haloferax volcanii strain DS70 of soluble, active enzyme with NAD+-GDH activity about 800times higher in the induced sample as compared to controls, expression in inclusion bodies in mesophilic Escherichia coli; Halobacterium salinarum [Munawar 2012]
- recombinant expression in Escherichia coli TOP10 cells; Janthinobacterium lividum [Kawakami 2010]
- recombinant expression of wild-type and mutant enzymes; [Clostridium] symbiosum [Sharkey 2012]
- three genes encoding the alpha-subunit, Slgdh-NAD;A1-3, and one additional gene encoding the beta-subunit of GDH, Slgdh-NAD;B1, Slgdh-NAD;A1-3 show conserved structures, whereas Slgdh-NAD;B1 includes a 5'-untranslated exon, DNA and amino acid sequence determination and analysis, quantitative real-time PCR expresssion analysis; Solanum lycopersicum [Ferraro 2012]
- tobacco transformed with either an antisense or sense copy of a beta-subunit gene of tomato GDH, transgenic plants recover with between 0.5- and 34-times normal leaf GDH activity; Nicotiana tabacum [Purnell 2005]

References:
[Chavez 1991] Chavez, S.; Candau, P. An NAD-specific glutamate dehydrogenase from cyanobacteria. Identification and properties (1991), FEBS Lett., 285, 35-38.
[Stone 1979] Stone, S.R.; Copeland, L.; Kennedy, I.R. Glutamate dehydroenase of lupin nodules: Purification and properties (1979), Phytochemistry, 18, 1273-1278.
[Strickland 1991] Strickland, W.N.; Jacobson, J.W.; Strickland, M. The amino acid composition and some properties of the NAD+-specific glutamate dehydrogenase from Neurospora crassa (1991), Biochim. Biophys. Acta, 251, 21-30.
[Johnson 1972] Johnson, W.M.; Westlake, D.W.S. Purification and characterization of glutamic acid dehydrogenase and alpha-ketoglutaric acid reductase from Peptococcus aerogenes (1972), Can. J. Microbiol., 18, 881-892.
[Veronese 1974] Veronese, F.M.; Nyc, J.F.; Degani, Y.; Brown, D.M.; Smith, E.L. Nicotinamide adenine dinucleotide-specific glutamate dehydrogenase of Neurospora. I. Purification and molecular properties (1974), J. Biol. Chem., 249, 7922-7928.
[Fawole 1977] Fawole, M.O.; Boulter, D. Purification and properties of glutamate dehydrogenase from Vigna unguiculata (L.) Walp. (1977), Planta, 134, 97-102.
[Ruano 1985] Ruano, A.R.; Riano, J.L.A.; Amil, M.R.; Santos, M.J.H. Some enzymatic properties of NAD+-dependent glutamate dehydrogenase of mussel hepatopancreas (Mytilus edulis L.) requirement of ADP (1985), Comp. Biochem. Physiol. B, 82, 197-202.
[Verma 1976] Verma, N.S.; Sharma, D.; Gollakota, K.G. Purification & properties of isozymes of glutamate dehydrogenase form Bacillus cereus T (1976), Indian J. Biochem. Biophys., 13, 344-346.
[Grover 1973] Grover, A.K.; Kapoor, M. Studies on the regulation, subunit structure, and some properties of NAD-specific glutamate dehydrogenase of Neurospora (1973), J. Exp. Bot., 24, 847-861.
[Dudler 1988] Dudler, N.; Miller, D.J. Characterization of two glutamate dehydrogenases from the symbiotic microalga Symbiodinium microadriaticum isolated from the coral Acropora formosa (1988), Mar. Biol., 97, 427-430.
[Hammer 1988] Hammer, B.A.; Johnson, E.A. Purification, properties, and metabolic roles of NAD+-glutamate dehydrogenase in Clostridium botulinum 113B (1988), Arch. Microbiol., 150, 460-464.
[Stevens 1989] Stevens, L.; Duncan, D.; Robertson, P. Purification and characterisation of NAD-glutamate dehydrogenase from Aspergillus nidulans (1989), FEMS Microbiol. Lett., 57, 173-178.
[Anderson 1993] Anderson, B.M.; Anderson, C.D.; Van Tassell, R.L.; Lyerly, D.M.; Wilkins, T.D. Purification and characterization of Clostridium difficile glutamate dehydrogenase (1993), Arch. Biochem. Biophys., 300, 483-488.
[Jahns 1994] Jahns, T.; Kaltwasser, H. Purification and properties of a heat-stable and cold-labile NAD-specific glutamate dehydrogenase from Sporosarcina ureae (1994), Arch. Microbiol., 161, 531-534.
[Garnier 1997] Garnier, A.; Berredjem, A.; Botton, B. Purification and characterization of the NAD-dependent glutamate dehydrogenase in the ectomycorrhizal fungus Laccaria bicolor (Maire) Orton (1997), Fungal Genet. Biol., 22, 168-176.
[Jahns 1996] Jahns, T. Unusually stable NAD-specific glutamate dehydrogenase from the alkaliphile Amphibacillus xylanus (1996), Antonie van Leeuwenhoek, 70, 89-95.
[Kujo 1998] Kujo, C.; Ohshima, T. Enzymological characteristics of the hyperthermostable NAD-dependent glutamate dehydrogenase from the archaeon Pyrobaculum islandicum and effects of denaturants and organic solvents (1998), Appl. Environ. Microbiol., 64, 2152-2157.
[Jahns 1993] Jahns, T.; Kaltwasser, H. Properties of the cold-labile NAD+-specific glutamate dehydrogenase from Bacillus cereus DSM 31 (1993), J. Gen. Microbiol., 139, 775-780.
[Camardella 2002b] Camardella, L.; di Fraia, R.; Antignani, A.; Ciardiello, M.A.; di Prisco, G.; Coleman, J.K.; Buchon, L.; Guespin, J.; Russell, N.J. The antarctic Psychrobacter sp. TAD1 has two cold-active glutamate dehydrogenases with different cofactor specificities. Characterisation of the NAD+-dependent enzyme (2002), Comp. Biochem. Physiol. A, 131A, 559-567.
[Hayden 2002] Hayden, B.M.; Bonete, M.J.; Brown, P.E.; Moir, A.J.; Engel, P.C. Glutamate dehydrogenase of Halobacterium salinarum: evidence that the gene sequence currently assigned to the NADP+-dependent enzyme is in fact that of the NAD+-dependent glutamate dehydrogenase (2002), FEMS Microbiol. Lett., 211, 37-41.
[Bonete 2003] Bonete, M.J.; Perez-Pomares, F.; Diaz, S.; Ferrer, J.; Oren, A. Occurrence of two different glutamate dehydrogenase activities in the halophilic bacterium Salinibacter ruber (2003), FEMS Microbiol. Lett., 226, 181-186.
[Carrigan 2005] Carrigan, J.B.; Coughlan, S.; Engel, P.C. Properties of the thermostable glutamate dehydrogenase of the mesophilic anaerobe Peptostreptoccus asaccharolyticus purified by a novel method after over-expression in an Escherichia coli host (2005), FEMS Microbiol. Lett., 244, 53-59.
[Aghajanian 2003] Aghajanian, S.; Hovsepyan, M.; Geoghegan, K.F.; Chrunyk, B.A.; Engel, P.C. A thermally sensitive loop in clostridial glutamate dehydrogenase detected by limited proteolysis (2003), J. Biol. Chem., 278, 1067-1074.
[Bhuiya 2005] Bhuiya, M.W.; Sakuraba, H.; Ohshima, T.; Imagawa, T.; Katunuma, N.; Tsuge, H. The first crystal structure of hyperthermostable NAD-dependent glutamate dehydrogenase from Pyrobaculum islandicum (2005), J. Mol. Biol., 345, 325-337.
[Abiko 2005] Abiko, T.; Obara, M.; Ushioda, A.; Hayakawa, T.; Hodges, M.; Yamaya, T. Localization of NAD-isocitrate dehydrogenase and glutamate dehydrogenase in rice roots: candidates for providing carbon skeletons to NADH-glutamate synthase (2005), Plant Cell Physiol., 46, 1724-1734.
[Goda 2005] Goda, S.; Kojima, M.; Nishikawa, Y.; Kujo, C.; Kawakami, R.; Kuramitsu, S.; Sakuraba, H.; Hiragi, Y.; Ohshima, T. Intersubunit interaction induced by subunit rearrangement is essential for the catalytic activity of the hyperthermophilic glutamate dehydrogenase from Pyrobaculum islandicum (2005), Biochemistry, 44, 15304-15313.
[Paradisi 2005a] Paradisi, F.; Dean, J.L.; Geoghegan, K.F.; Engel, P.C. Spontaneous chemical reversion of an active site mutation: deamidation of an asparagine residue replacing the catalytic aspartic acid of glutamate dehydrogenase (2005), Biochemistry, 44, 3636-3643.
[Khan 2005a] Khan, I.H.; Kim, H.; Ashida, H.; Ishikawa, T.; Shibata, H.; Sawa, Y. Altering the substrate specificity of glutamate dehydrogenase from Bacillus subtilis by site-directed mutagenesis (2005), Biosci. Biotechnol. Biochem., 69, 1802-1805.
[Khan 2005b] Khan, M.I.; Ito, K.; Kim, H.; Ashida, H.; Ishikawa, T.; Shibata, H.; Sawa, Y. Molecular properties and enhancement of thermostability by random mutagenesis of glutamate dehydrogenase from Bacillus subtilis (2005), Biosci. Biotechnol. Biochem., 69, 1861-1870.
[Baclayon 2006] Baclayon, D.P.; Matsui, T.; Suzuki, H.; Kosugi, Y. Cloning, sequencing and expression analysis of a cDNA encoding glutamate dehydrogenase gene in broccoli during postharvest senescence (2006), Biotechnology, 5, 118-124.
[Lee 2005] Lee, K.H.; Huh, J.W.; Choi, M.M.; Yoon, S.Y.; Yang, S.J.; Hong, H.N.; Cho, S.W. Regulation of glutamate level in rat brain through activation of glutamate dehydrogenase by Corydalis ternata (2005), Exp. Mol. Med., 37, 371-377.
[Diaz 2006] Diaz, S.; Perez-Pomares, F.; Pire, C.; Ferrer, J.; Bonete, M.J. Gene cloning, heterologous overexpression and optimized refolding of the NAD-glutamate dehydrogenase from Haloferax mediterranei (2006), Extremophiles, 10, 105-115.
[Paradisi 2005b] Paradisi, F.; Woolfson, R.; Geoghegan, K.F.; Engel, P.C. Identification of the residue responsible for catalysing regeneration of activity in the inactive glutamate dehydrogenase mutant D165N (2005), FEBS Lett., 579, 2830-2832.
[Newbold 2005] Newbold, C.J.; McEwan, N.R.; Calza, R.E.; Chareyron, E.N.; Duval, S.M.; Eschenlauer, S.C.; McIntosh, F.M.; Nelson, N.; Travis, A.J.; Wallace, R.J. An NAD(+)-dependent glutamate dehydrogenase cloned from the ruminal ciliate protozoan, Entodinium caudatum (2005), FEMS Microbiol. Lett., 247, 113-121.
[Purnell 2005] Purnell, M.P.; Skopelitis, D.S.; Roubelakis-Angelakis, K.A.; Botella, J.R. Modulation of higher-plant NAD(H)-dependent glutamate dehydrogenase activity in transgenic tobacco via alteration of beta subunit levels (2005), Planta, 222, 167-180.
[Hamza 2007] Hamza, M.A.; Martin, S.R.; Engel, P.C. The contribution of tryptophan residues to conformational changes in clostridial glutamate dehydrogenase - W64 and W449 as mediators of the cooperative response to glutamate (2007), FEBS J., 274, 4126-4134.
[Carrigan 2007] Carrigan, J.B.; Engel, P.C. Probing the determinants of coenzyme specificity in Peptostreptococcus asaccharolyticus glutamate dehydrogenase by site-directed mutagenesis (2007), FEBS J., 274, 5167-5174.
[Commichau 2007] Commichau, F.M.; Herzberg, C.; Tripal, P.; Valerius, O.; Stuelke, J. A regulatory protein-protein interaction governs glutamate biosynthesis in Bacillus subtilis: the glutamate dehydrogenase RocG moonlights in controlling the transcription factor GltC (2007), Mol. Microbiol., 65, 642-654.
[Kawakami 2007] Kawakami, R.; Sakuraba, H.; Ohshima, T. Gene cloning and characterization of the very large NAD-dependent L-glutamate dehydrogenase from the psychrophile Janthinobacterium lividum, isolated from cold soil (2007), J. Bacteriol., 189, 5626-5633.
[Purnell 2007b] Purnell, M.P.; Skopelitis, D.S.; Roubelakis-Angelakis, K.A.; Botella, J.R. Modulation of higher-plant NAD(H)-dependent glutamate dehydrogenase activity in transgenic tobacco via alteration of beta subunit levels (2007), Planta, 225, 1325.
[Bolivar 2009] Bolivar, J.; Mateo, C.; Rocha-Martin, J.; Cava, F.; Berenguer, J.; Fernandez-Lafuente, R.; Guisan, J. The adsorption of multimeric enzymes on very lowly activated supports involves more enzyme subunits: Stabilization of a glutamate dehydrogenase from Thermus thermophilus by immobilization on heterofunctional supports (2009), Enzyme Microb. Technol., 44, 139-144.
[Hamza 2008] Hamza, M.A.; Engel, P.C. Homotropic allosteric control in clostridial glutamate dehydrogenase: different mechanisms for glutamate and NAD+? (2008), FEBS Lett., 582, 1816-1820.
[Li 2009] Li, M.; Smith, C.J.; Walker, M.T.; Smith, T.J. Novel inhibitors complexed with glutamate dehydrogenase: allosteric regulation by control of protein dynamics (2009), J. Biol. Chem., 284, 22988-23000.
[Sharkey 2009] Sharkey, M.A.; Engel, P.C. Modular coenzyme specificity: a domain-swopped chimera of glutamate dehydrogenase (2009), Proteins, 77, 268-278.
[Oliveira 2010] Oliveira, T.F.; Carrigan, J.B.; Hamza, M.A.; Sharkey, M.A.; Engel, P.C.; Khan, A.R. Crystallization and preliminary structural analyses of glutamate dehydrogenase from Peptoniphilus asaccharolyticus (2010), Acta Crystallogr. Sect. F, 66, 523-526.
[Kawakami 2010] Kawakami, R.; Oyama, M.; Sakuraba, H.; Ohshima, T. The unique kinetic behavior of the very large NAD-dependent glutamate dehydrogenase from Janthinobacterium lividum (2010), Biosci. Biotechnol. Biochem., 74, 884-887.
[Harper 2010] Harper, C.J.; Hayward, D.; Kidd, M.; Wiid, I.; van Helden, P. Glutamate dehydrogenase and glutamine synthetase are regulated in response to nitrogen availability in Myocbacterium smegmatis (2010), BMC Microbiol., 10, 138.
[Engel 2011] Engel, P.C. Making biochemistry count: life among the amino acid dehydrogenases (2011), Biochem. Soc. Trans., 39, 425-429.
[Ohshima 2012] Ohshima, T. Structural characteristics of active and inactive glutamate dehydrogenases from the hyperthermophile Pyrobaculum islandicum (2012), Biosci. Biotechnol. Biochem., 76, 1601-1610.
[Munawar 2012] Munawar, N.; Engel, P.C. Overexpression in a non-native halophilic host and biotechnological potential of NAD+-dependent glutamate dehydrogenase from Halobacterium salinarum strain NRC-36014 (2012), Extremophiles, 16, 463-476.
[Wakamatsu 2013a] Wakamatsu, T.; Higashi, C.; Ohmori, T.; Doi, K.; Ohshima, T. Biochemical characterization of two glutamate dehydrogenases with different cofactor specificities from a hyperthermophilic archaeon Pyrobaculum calidifontis (2013), Extremophiles, 17, 379-389.
[Sharkey 2012] Sharkey, M.A.; Gori, A.; Capone, M.; Engel, P.C. Reversal of the extreme coenzyme selectivity of Clostridium symbiosum glutamate dehydrogenase (2012), FEBS J., 279, 3003-3009.
[Ferraro 2012] Ferraro, G.; Bortolotti, S.; Mortera, P.; Schlereth, A.; Stitt, M.; Carrari, F.; Kamenetzky, L.; Valle, E.M. Novel glutamate dehydrogenase genes show increased transcript and protein abundances in mature tomato fruits (2012), J. Plant Physiol., 169, 899-907.
[Oliveira 2012] Oliveira, T.; Panjikar, S.; Carrigan, J.B.; Hamza, M.; Sharkey, M.A.; Engel, P.C.; Khan, A.R. Crystal structure of NAD+-dependent Peptoniphilus asaccharolyticus glutamate dehydrogenase reveals determinants of cofactor specificity (2012), J. Struct. Biol., 177, 543-552.
[Fontaine 2013] Fontaine, J.X.; Terce-Laforgue, T.; Bouton, S.; Pageau, K.; Lea, P.J.; Dubois, F.; Hirel, B. Further insights into the isoenzyme composition and activity of glutamate dehydrogenase in Arabidopsis thaliana (2013), Plant Signal. Behav., 8, e23329.
[Bhuiya 2004] Bhuiya, M.W.; Sakuraba, H.; Yoneda, K.; Ohshima, T.; Imagawa, T.; Katunuma, N.; Tsuge, H. Crystallization and preliminary X-ray diffraction analysis of the hyperthermostable NAD-dependent glutamate dehydrogenase from Pyrobaculum islandicum (2004), Acta Crystallogr. Sect. D, 60, 715-717.
[Kujo 1999] Kujo, C.; Sakuraba, H.; Nunoura, N.; Ohshima, T. The NAD-dependent glutamate dehydrogenase from the hyperthermophilic archaeon Pyrobaculum islandicum: cloning, sequencing, and expression of the enzyme gene(1) (1999), Biochim. Biophys. Acta, 1434, 365-371.
[Britton 1998] Britton, K.L.; Stillman, T.J.; Yip, K.S.; Forterre, P.; Engel, P.C.; Rice, D.W. Insights into the molecular basis of salt tolerance from the study of glutamate dehydrogenase from Halobacterium salinarum (1998), J. Biol. Chem., 273, 9023-9030.
[Oliveira 2016] Oliveira, T.; Sharkey, M.; Engel, P.; Khan, A. Crystal structure of a chimaeric bacterial glutamate dehydrogenase (2016), Acta Crystallogr. Sect. F, 72, 462-466 .
[Joshi 2013] Joshi, C.; Pathan, E.; Punekar, N.; Tupe, S.; Kapadnis, B.; Deshpande, M. A biochemical correlate of dimorphism in a zygomycete Benjaminiella poitrasii Characterization of purified NAD-dependent glutamate dehydrogenase, a target for antifungal agents (2013), Antonie van Leeuwenhoek, 104, 25-36 .
[Britton 1995] Britton, K.; Baker, P.; Borges, K.; Engel, P.; Pasquo, A.; Rice, D.; Robb, F.; Scandurra, R.; Stillman, T.; Yip, K. Insights into thermal stability from a comparison of the glutamate dehydrogenases from Pyrococcus furiosus and Thermococcus litoralis (1995), Eur. J. Biochem., 229, 688-695 .
[Sakamoto 2017] Sakamoto, H.; Komatsu, T.; Yamasaki, K.; Satomura, T.; Suye, S. Design of a multi-enzyme reaction on an electrode surface for an L-glutamate biofuel anode (2017), Biotechnol. Lett., 39, 235-240 .
[Pathan 2019] Pathan, E.K.; Ghormade, V.; Panwar, S.L.; Prasad, R.; Deshpande, M.V. Molecular studies of NAD- and NADP-glutamate dehydrogenases decipher the conundrum of yeast-hypha dimorphism in zygomycete Benjaminiella poitrasii (2019), FEMS Yeast Res., 19, foz074 .
[Grzechowiak 2020] Grzechowiak, M.; Sliwiak, J.; Jaskolski, M.; Ruszkowski, M. Structural studies of glutamate dehydrogenase (isoform 1) from Arabidopsis thaliana, an important enzyme at the branch-point between carbon and nitrogen metabolism (2020), Front. Plant Sci., 11, 754 .
[Mara 2018] Mara, P.; Fragiadakis, G.S.; Gkountromichos, F.; Alexandraki, D. The pleiotropic effects of the glutamate dehydrogenase (GDH) pathway in Saccharomyces cerevisiae (2018), Microb. Cell Fact., 17, 170 .
[Trotter 2020] Trotter, P.J.; Juco, K.; Le, H.T.; Nelson, K.; Tamayo, L.I.; Nicaud, J.M.; Park, Y.K. Glutamate dehydrogenases in the oleaginous yeast Yarrowia lipolytica (2020), Yeast, 37, 103-115 .